DEK-mediated regulation of NFKB pathway activity in a dose-dependent manner
Dissecting the Potential Interplay of DEK Functions in Inflammation and Cancer. Nicholas A. Pease, et al. J Oncol. 2015;2015:106517. PMC4575739, F1

DEK-mediated regulation of NFκB pathway activity in a dose-dependent manner. As DEK expression increases (red), canonical NFκB transcriptional activity decreases (blue). (a) In the absence of DEK, there is increased phosphorylation of IκBa, which leads to its degradation and the translocation of p65/RelA to the nucleus where it is transcribes proinflammatory target genes like MCP-1. (b) In cells with endogenous levels of DEK, possibly in both normal and transformed cells, DEK colocalization with p65 on target gene promoters is induced by TNFα treatment. This results in the expression of potentially oncogenic, prosurvival target genes like c-IAP2. However, it is unknown how variations in DEK levels within this group, such as the difference between normal and transformed cells, may impact NFκB activity and the subsequent expression of various target genes. (c) When DEK is substantially overexpressed beyond physiological levels, such as what may occur when overexpressing DEK in already high-expressing transformed cell lines, NFκB activity is inhibited, which may trigger cell death.

Automatic matches of the figure's words to Homo sapiens gene names (unchecked): DEK, NFKB1, RELA, RELB, REL, NFKB2, TNF, BIRC3, CCL2, CXCL8, SYT1, GORASP1, WNK1
